Relations of Homo sapiens NME2 in KEGG, through Pathway Commons
Pathway Commons derived these pairs by rule from the database's reactions. Any PMIDs belong to those reactions, and may not test the pair.

NME2 catalyses a step that follows the step catalysed by AACS [PMID 7061426, 7150652, 8717435, 16906315]; AARS2; AK3 [PMID 9924799]; CARNS1; CARS2; DARS1; FARSA; GARS1; HARS2; IARS1; IARS2; KARS1; KYAT3; LARS2; MARS1; NARS1; NPL; NUDT12; PARS2; RARS1; RARS2; SARS1; SARS2; TARS2; VARS1.
NME2 catalyses a step that follows the step catalysed by WARS2; YARS2.
NME2 catalyses a step that precedes the step catalysed by CARNS1; NANS [PMID 8967971, 10585400, 10749855].